Schematic diagram showing that P-sEVs suppress P
Human periodontal ligament stem cells-derived small extracellular vesicles mitigate periodontitis by regulating macrophage pyroptosis. Caixiu Yang, et al. J Transl Med. 2026;24(NA). PMC12801937, F8

Schematic diagram showing that P-sEVs suppress P. gingivalis-LPS/ATP-induced pyroptosis in macrophages via the NF-κB/NLRP3/GSDMD pathway, and can be incorporated with thermosensitive HBCH to construct a potential repair and regeneration system for periodontitis therapy

Text mining of the figure suggests these Homo sapiens genes: NLRP3, GSDMD, RUNX2
